Data Integration Workflow for Search of Disease Driving Genes and Genetic Variants
Data Integration Workflow for Search of Disease Driving Genes and Genetic Variants. Sirkku Karinen, et al. PLoS One. 2011;6(4):e18636. PMC3075259, F4

KEGG annotates CCNB1 to belong to the p53 pathway together with CCNB2, CCNB3 and CDC2 . In the KEGG p53 signaling pathway, these are regulated by the genes SFN, GADD45G, GADD45A and GADD45B, which constitute a subset of the p53 target genes. In the KEGG glioma pathway, G2 arrest impairment is annotated as one result of the altered p53 pathway activation .

Text mining of the figure suggests these Homo sapiens genes: CDKN2A, MTR, MDM2, MDM4, TP53, CCNB1
